A compound

## Properties
* Formula: C14H10O5
* Exact mass: 258.0528
* Mol weight: 258.23

## Classification
* Lipids > PK  Polyketides > PK13 Aromatic polyketides > PK1306 Dibenzofurans, griseofulvins, dibenzopyrans and xanthones

This compound is Gentisin.
KEGG compound C10066
Also called: 1,7-Dihydroxy-3-methoxyxanthone

## Cross-references
* CAS: 437-50-3
* PubChem: 12252
* KNApSAcK: C00002954
* NIKKAJI: J5.737A
